Caption: Schematic diagram of the main transport pathways activated in red blood cells (RBCs) from sickle cell patients. In RBCs from homozygous HbSS individuals, high cation permeability is accounted for by three main pathways [, ]. Under oxygenated conditions, the KCl cotransporter (KCC) is highly active. It is overexpressed in HbSS cells compared to HbAA ones and does not become quiescent as RBCs mature. It is stimulated further by low pH (reduction in extracelluar pH from 7.4 to 7). Under deoxygenated conditions, KCC remains active—again unlike the situation in HbAA RBCs []. In addition, two other pathways are observed. The deoxygenation-induced cation conductance (or P sickle) is activated as HbS polymerises. It mediates entry of Ca2+. Elevation in intracellular Ca2+ then leads to activation of the third pathway, the Ca2+-activated K+ channel, or Gardos channel. These three pathways result in solute loss, cell shrinkage and dehydration, and consequent increase in [HbS]. They thereby contribute to pathogenesis of sickle cell disease. They are also likely to be involved in solute loss from RBCs of patients heterozygous for HbS and HbC (HbSC genotype), though details are lacking and differences in their behaviour compared to that in HbSS cells are expected.
Paper: The Properties of Red Blood Cells from Patients Heterozygous for HbS and HbC (HbSC Genotype). A. Hannemann, et al. Anemia. 2011;2011:248527. PMC3066570, F1
Pathway figure: Schematic diagram of the main transport pathways activated in red blood cells (RBCs) from sickle cell patients
